L-methionine salvage cycle I (bacteria and plants)

Organism: Arabidopsis thaliana
Source: AraCyc PMN 17

Steps:
[S-methyl-5-thio-α-D-ribose 1-phosphate degradation I]
1. S-methyl-5-thio-α-D-ribose 1-phosphate <=> S-methyl-5-thio-D-ribulose 1-phosphate (EC 5.3.1.23; 5.3.1.23-RXN)
   enzyme: 5-methylthioribose-1-phosphate isomerase, encoded by AT2G05830; evidence: PMID 21540433. Note: The MTI1 enzyme in Arabidopsis thaliana col participates in methioine recycling and salvage pathways. Like other enzymes that catalyze this isomerization reaction, MTI1 was originally predicted to be a eukaryotic translation initiation factor eIF-2B family protein. But, functional complementation of a yeast strain deficient in 5-methylthioribose-1-phosphate isomerase actvity demonstrates that MTI1 is capable of catalyzing this reaction (5.3.1.23) [PMID 21540433].
2. S-methyl-5-thio-D-ribulose 1-phosphate => 5-(methylsulfanyl)-2,3-dioxopentyl 1-phosphate + H2O (EC 4.2.1.109; R145-RXN)
   enzyme: 5-methylthioribulose-1-phosphate dehydratase, encoded by AT5G53850; evidence: PMID 21540433. Note: DEP1 is a multifunctional enzyme in Arabidopsis thaliana col. Based on functional complementation experiments, it appears to carry out three separate reactions that are catalyzed by a total of two or three individual proteins in other species [PMID 21540433]. This is supported by sequence analyses that show that the N-terminal portion of the protein has similarity to known methylthioribulose-1-phosphate dehydratases (4.2.1.109) whereas the C-terminal portion of DPE1 resembles the enolase/phosphatases (5.3.2.5 / 3.1.3.87) identified in other species [PMID 21540433].
3. 5-(methylsulfanyl)-2,3-dioxopentyl 1-phosphate => H+ + 2-hydroxy-5-(methylsulfanyl)-3-oxopent-1-enyl 1-phosphate (EC 5.3.2.5; R82-RXN)
   enzyme: 2,3-diketo-5-methylthio-1-phosphopentane enolase, encoded by AT5G53850; evidence: PMID 21540433. Note: DEP1 is a multifunctional enzyme in Arabidopsis thaliana col. Based on functional complementation experiments, it appears to carry out three separate reactions that are catalyzed by a total of two or three individual proteins in other species [PMID 21540433]. This is supported by sequence analyses that show that the N-terminal portion of the protein has similarity to known methylthioribulose-1-phosphate dehydratases (4.2.1.109) whereas the C-terminal portion of DPE1 resembles the enolase/phosphatases (5.3.2.5 / 3.1.3.87) identified in other species [PMID 21540433].
4. 2-hydroxy-5-(methylsulfanyl)-3-oxopent-1-enyl 1-phosphate + H2O => 1,2-dihydroxy-5-(methylsulfanyl)pent-1-en-3-one + phosphate (EC 3.1.3.87; R83-RXN)
   enzyme: 2-hydroxy-3-keto-5-methylthio-phosphopentene phosphatase, encoded by AT5G53850; evidence: PMID 21540433. Note: DEP1 is a multifunctional enzyme in Arabidopsis thaliana col. Based on functional complementation experiments, it appears to carry out three separate reactions that are catalyzed by a total of two or three individual proteins in other species [PMID 21540433]. This is supported by sequence analyses that show that the N-terminal portion of the protein has similarity to known methylthioribulose-1-phosphate dehydratases (4.2.1.109) whereas the C-terminal portion of DPE1 resembles the enolase/phosphatases (5.3.2.5 / 3.1.3.87) identified in other species [PMID 21540433].
5. 1,2-dihydroxy-5-(methylsulfanyl)pent-1-en-3-one + dioxygen => H+ + 4-(methylsulfanyl)-2-oxobutanoate + formate (EC 1.13.11.54; R147-RXN)
   enzyme: 1,2-dihydroxy-3-keto-5-methylthiopentene dioxygenase 4, encoded by AT5G43850
   enzyme: 1,2-dihydroxy-3-keto-5-methylthiopentene dioxygenase 2, encoded by AT4G14716
   enzyme: 1,2-dihydroxy-3-keto-5-methylthiopentene dioxygenase 3, encoded by AT4G14710
   enzyme: acireductone dioxygenase (Fe(2+)-requiring), encoded by AT2G26400
6. L-glutamine + 4-(methylsulfanyl)-2-oxobutanoate <=> 2-oxoglutaramate + L-methionine (EC 2.6.1.117; RXN-15650)
   enzyme: L-glutamine--4-(methylsulfanyl)-2-oxobutanoate aminotransferase, encoded by AT1G80360, AT1G77670
7. 2-oxoglutaramate + H2O => 2-oxoglutarate + ammonium (EC 3.5.1.3, 3.5.1.111; RXN-13072)
   no enzyme is linked to this step in the database
[S-methyl-5'-thioadenosine degradation I]
8. S-methyl-5'-thioadenosine + H2O => 5-(methylsulfanyl)-D-ribose + adenine (EC 3.2.2.9, 3.2.2.16; METHYLTHIOADENOSINE-NUCLEOSIDASE-RXN)
   enzyme: adenosylhomocysteine nucleosidase, encoded by AT4G28940, AT4G24340, AT4G24350
   enzyme: methylthioadenosine nucleosidase, encoded by AT4G38800, AT4G34840
9. ATP + 5-(methylsulfanyl)-D-ribose => H+ + ADP + S-methyl-5-thio-α-D-ribose 1-phosphate (EC 2.7.1.100; 5-METHYLTHIORIBOSE-KINASE-RXN)
   enzyme: S-methyl-5-thioribose kinase, encoded by AT1G49820
[spermidine biosynthesis I]
10. S-adenosyl-L-methionine + H+ => S-adenosyl 3-(methylsulfanyl)propylamine + CO2 (EC 4.1.1.50; SAMDECARB-RXN)
   enzyme: adenosylmethionine decarboxylase, encoded by AT5G15950, AT3G17717, AT5G18930, AT3G25570
   enzyme: adenosylmethionine decarboxylase, encoded by SAMDC (AT3G02470.1). Note: Both α and β subunits of the complex are encoded by the same gene. The SAMDC gene encodes a precursor protein that is cleaved to form both subunits [PMID 10578049].
11. putrescine + S-adenosyl 3-(methylsulfanyl)propylamine <=> H+ + spermidine + S-methyl-5'-thioadenosine (EC 2.5.1.16; SPERMIDINESYN-RXN)
   enzyme: spermidine synthase, encoded by AT5G04610
   enzyme: spermidine synthase, encoded by SPDS2 (AT1G70310); evidence: PMID 0012220656. Note: The Arabidopsis SPDS2 gene was expressed in two heterologous expression systems: yeast and E. coli [PMID 12220656]. The enzyme was shown to be able to catalyze the formation of spermidine but not spermine.
   enzyme: spermidine synthase, encoded by SPDS3 (AT5G53120); evidence: PMID 0012220656, 11731804. Note: The Arabidopsis SPDS3 gene was expressed in two heterologous expression systems: yeast and E. coli [PMID 12220656]. The enzyme was shown to have potentially both spermidine and spermine synthase activities, however, the authors have not discarded the possibility that the enzyme might have an altogether different activity in vivo as a Phe residue that is invariant in all known spermidine synthases and likely contributes to the formation of a putrescine-binding cavity [PMID 11731804] is substituted by Val236 in SPDS3 [PMID 12220656].
   enzyme: spermidine synthase, encoded by SPDS1 (AT1G23820); evidence: PMID 0012220656. Note: The Arabidopsis SPDS1 gene was expressed in two heterologous expression systems: yeast and E. coli [PMID 12220656]. The enzyme was shown to be able to catalyze the formation of spermidine but not spermine.
[S-adenosyl-L-methionine biosynthesis]
12. ATP + L-methionine + H2O => S-adenosyl-L-methionine + phosphate + pyrophosphate (EC 2.5.1.6; S-ADENMETSYN-RXN)
   enzyme: methionine adenosyltransferase, encoded by AT3G17390, AT2G36880, AT4G01850

Genes (27): AT2G05830, AT5G53850, ARD4, ARD1, ATARD2, ARD3, AT1G80360, AT1G77670, AT4G28940, MTN1, AT4G24340, AT4G34840, AT4G24350, MTK, AT5G15950, SAMDC, AT3G17717, BUD2, AT3G25570, AT5G04610, SPDS2, SPDS3, SPDS1, MTO3, MAT3, SAM-2, SAM1

Identifier: PWY-7528
Pathway class: L-methionine Salvage
Sub-pathways: S-methyl-5-thio-α-D-ribose 1-phosphate degradation I; S-methyl-5'-thioadenosine degradation I; spermidine biosynthesis I; S-adenosyl-L-methionine biosynthesis
Linked pathways: S-adenosyl 3-(methylsulfanyl)propylamine -> spermine biosynthesis
